Organism: Rhizobiales
Source: RegPrecise 3
Regulator type: Transcription factor
Regulation mode: repressor
Genomes: Mesorhizobium loti MAFF303099 (7 genes); Rhizobium sp. NGR234 (2 genes); Agrobacterium tumefaciens str. C58 (Cereon) (8 genes); Rhizobium leguminosarum bv. viciae 3841 (9 genes); Sinorhizobium meliloti 1021 (8 genes); Rhizobium etli CFN 42 (5 genes)
Most common sites: TTCCGGCAACGTTTCAGTGA, CTACTGTATCGTTACAGATT, AATCTGTAACGTTTCAGTAT, AATCTGTAACGTTTCAGATT, CTACTGTATCGTTACAGATA, TTACGGTAACGTTACAGTGA

Regulated gene orthologs, most conserved first:
- SMc04259 (Sugar ABC transporter, substrate-binding protein): 6 of 6 genomes (mll3319, NGR_c17830, Atu3352, RL2796, SMc04259, RHE_CH02461)
- SMc04258 (Sugar ABC transporter, inner membrane protein): 5 of 6 genomes (mll3316, Atu3351, RL2795, SMc04258, RHE_CH02460)
- SMc04257 (Sugar ABC transporter, inner membrane protein): 5 of 6 genomes (mll3315, Atu3350, RL2794, SMc04257, RHE_CH02459)
- SMc04256 (Sugar ABC transporter, ATP-binding protein): 5 of 6 genomes (mll3314, Atu3349, RL2793, SMc04256, RHE_CH02458)
- SMc04260 (Transcriptional regulator, LacI family): 4 of 6 genomes (mlr3320, NGR_c17850, RL2797, SMc04260)
- COG1082 (Sugar phosphate isomerases/epimerases): 4 of 6 genomes (mll3313, Atu3348, RL2791, SMc04254)
- COG0673 (Predicted dehydrogenases and related proteins): 4 of 6 genomes (mll3311, Atu3347, RL2790, SMc04253)
- bglSch (Beta-glucosidase): 2 of 6 genomes (RL4168, RHE_CH03640)
- bgl (Beta-glucosidase): 1 of 6 genomes (Atu4485)
- manA (Beta-mannosidase (EC 3.2.1.25)): 1 of 6 genomes (Atu1523)
- manB (Beta-mannosidase (EC 3.2.1.25)): 1 of 6 genomes (SMc04255)

Regulog: SMc04260 - Rhizobiales
Biological process: Sugar utilization
Regulator family: LacI
